Oxyphenbutazone hydrate
KEGG drug D05319
Also called: Tandearil (TN)

Properties
* Formula: C19H20N2O3. H2O
* Exact mass: 342.1580
* Mol weight: 342.39

Efficacy
* Analgesic, Anti-inflammatory, Antipyretic, Antirheumatic, COX inhibitor

Targets
* PTGS1 (COX1)
* PTGS2 (COX2)

Pathways of the targets
* Arachidonic acid metabolism (hsa00590)

Class
* Anti-inflammatory
* DG01504  Nonsteroidal anti-inflammatory drug (NSAID)
* DG01947  Anti-inflammatory drug, pyrazolone
* DG01949  Anti-inflammatory drug, phenylbutazone

Classification
* Anatomical Therapeutic Chemical (ATC) classification > M MUSCULO-SKELETAL SYSTEM > M01 ANTIINFLAMMATORY AND ANTIRHEUMATIC PRODUCTS > M01A ANTIINFLAMMATORY AND ANTIRHEUMATIC PRODUCTS, NON-STEROIDS > M01AA Butylpyrazolidines > M01AA03 Oxyphenbutazone
* Anatomical Therapeutic Chemical (ATC) classification > M MUSCULO-SKELETAL SYSTEM > M02 TOPICAL PRODUCTS FOR JOINT AND MUSCULAR PAIN > M02A TOPICAL PRODUCTS FOR JOINT AND MUSCULAR PAIN > M02AA Antiinflammatory preparations, non-steroids for topical use > M02AA04 Oxyphenbutazone
* Anatomical Therapeutic Chemical (ATC) classification > S SENSORY ORGANS > S01 OPHTHALMOLOGICALS > S01B ANTIINFLAMMATORY AGENTS > S01BC Antiinflammatory agents, non-steroids > S01BC02 Oxyphenbutazone
* Drug groups > Anti-inflammatory > DG01504  Nonsteroidal anti-inflammatory drug (NSAID) > DG01947  Anti-inflammatory drug, pyrazolone > DG01949  Anti-inflammatory drug, phenylbutazone > DG00746  Oxyphenbutazone
* Target-based classification of drugs > Enzymes > Oxidoreductases (EC1) > Prostaglandin synthase > PTGS1 (COX1)
* Target-based classification of drugs > Enzymes > Oxidoreductases (EC1) > Prostaglandin synthase > PTGS2 (COX2)

Comment
* NSAID
* Pyrazolone derivative, phenylbutazone type
* ATC code: M01AA03 M02AA04 S01BC02
* Chemical structure group: DG00746

Cross-references
* CAS: 7081-38-1
* PubChem: 47207014
* LigandBox: D05319
